Pathway: glycine biosynthesis
Organism: Prochlorococcus marinus (strain AS9601)

Class: Amino-acid biosynthesis

Sub-pathway: glycine from L-serine
Step 1 of 1: Serine hydroxymethyltransferase, gene glyA (A9601_02801), UniProt A2BP57, EC 2.1.2.1
  (6R)-5,10-methylene-5,6,7,8-tetrahydrofolate + glycine + H2O = (6S)-5,6,7,8-tetrahydrofolate + L-serine [RHEA:15481]
  Cofactors: pyridoxal 5'-phosphate
  Location: Cytoplasm
  Evidence for the pathway: by sequence model
